GNG11: pathway-derived functional interactions
Reactome functional interaction network. Organism: Homo sapiens.

GNG11 acts on [catalysis] GRK2, GRK3.
GNG11 is acted on by [catalysis] GCG, GCGR, GRK5.
GNG11 is acted on by [expression control] STAT1.
GNG11 is functionally linked, without direction, to [same complex, shared input] GNAI1, GNAI2, GNAI3.
GNG11 is functionally linked, without direction, to [same complex] GNAQ, GNAS, GNB1, GNB2, GNB3, GNB4, GNB5.